Ptgds: innate immunity interactions
Curated in InnateDB. Organism: Mus musculus.

- Ptgds interacts with Jun (physical association; Ptgds dna). chromatin immunoprecipitation assays, macrophage, ascites, PMID 19181746
- Ptgds interacts with Sfpi1 (physical association; Ptgds dna). chromatin immunoprecipitation assays, macrophage, bone marrow, PMID 19181746